MNXR161254: Phospholipid: diacylglycerol acyltransferase (16:1(9Z)/20:5(5Z,8Z,11Z,14Z,17Z)/22:6(4Z,7Z,10Z,13Z,16Z,19Z))

Reaction: 1,2-Diacyl-sn-glycerol(16:1(9Z)/20:5(5Z,8Z,11Z,14Z,17Z)) (MNXM1091529) + Phosphatidylethanolamine(18:0/22:6(4Z,7Z,10Z,13Z,16Z,19Z)) (MNXM1093874) = Triacylglycerol (16:1(9Z)/20:5(5Z,8Z,11Z,14Z,17Z)/22:6(4Z,7Z,10Z,13Z,16Z,19Z)) (MNXM1094211) + 1-octadecanoyl-sn-glycero-3-phosphoethanolamine (MNXM722840)
Not balanced or not checked.

The same reaction in each source database:
- BiGG PLDAGAT_HDE_EPA_DHA_PE_12_c (Phospholipid: diacylglycerol acyltransferase (16:1(9Z)/20:5(5Z,8Z,11Z,14Z,17Z)/22:6(4Z,7Z,10Z,13Z,16Z,19Z))): 1-Acyl-sn-glycero-3-phosphoethanolamine (n-C18:0) + Triacylglycerol (16:1(9Z)/20:5(5Z,8Z,11Z,14Z,17Z)/22:6(4Z,7Z,10Z,13Z,16Z,19Z)) = 1,2-Diacyl-sn-glycerol(16:1(9Z)/20:5(5Z,8Z,11Z,14Z,17Z)) + Phosphatidylethanolamine(18:0/22:6(4Z,7Z,10Z,13Z,16Z,19Z))
